PSEN1 (presenilin 1)
Signalling relations curated in SPIKE. Organism: Homo sapiens.

Member of: Presenilin (family); APP-cleavage (complex); Gama-secretase (complex); gamma-secretase complex (complex)
Downstream: PSEN1 activates (+) CTNNB1. Extracted automatically from Kegg XML filespath:hsa04310
Interacts with: TMED10 (Y2H) [PMID 17145710]; BCL2L1 (IP) [PMID 10446169, 16189514]; UBQLN1 (IP) [PMID 11076969, 16713569]; CASP7 (IP) [PMID 16189514]; TCF7L2 (Y2H) [PMID 17145710]; JUP (Y2H) [PMID 17145710]; PSENEN (IP) [PMID 16189514]; GFAP (IP) [PMID 16189514]; RAB11A (IP) [PMID 10369872, 16189514]; NOTCH1 (IP) [PMID 10077672, 16713569]; APBA1 [PMID 16007100]; CTNNA1 (IP) [PMID 16189514]; NOTCH3 [PMID 11518718]; PKP4 (Y2H) [PMID 10092585]; NOTCH2 [PMID 11518718]; CASP3 (IP) [PMID 16189514]; NCSTN (Y2H) [PMID 17145710, 18201567]; GSK3B (IP) [PMID 16814287]; FLNA (Y2H) [PMID 9437013]; APH1A (IP) [PMID 16189514]; NOTCH4 [PMID 11518718]; CDH1 [PMID 11226248, 11953314]; HERPUD1 (IP) [PMID 16713569]; CTNNB1 (Y2H) [PMID 9632714, 11161700, 17145710]; APP (IP) [PMID 16189514]
Interacts with: FLNB (Y2H) [PMID 9437013]; KCNIP3 (IP) [PMID 16189514]